Reaction: acetate + an S-alkyl-L-cysteine = an N-acetyl-L-cysteine-S-conjugate + H2O
Not balanced or not checked.
Compounds:
- acetate (MNXM26; chebi:30089), C2H3O2, charge -1, SMILES CC(=O)[O-]
- an S-alkyl-L-cysteine (MNXM726956; metacycM:S-Alkyl-L-Cysteines), C3H6NO2S*, charge 0, SMILES [*]SC[C@H]([NH3+])C(=O)[O-]
- an N-acetyl-L-cysteine-S-conjugate (MNXM737352; chebi:58718), C5H7NO3S*, charge -1, SMILES [*]SC[C@H](NC(C)=O)C(=O)[O-]
- H2O (WATER; mnx:WATER), H2O, charge 0, SMILES [H]O[H]

The same reaction in each source database:
- MetaCyc: a mercapturate + H2O => an L-cysteine-S-conjugate + acetate

Names: N-acyl-aromatic-L-amino acid amidohydrolase; N-acyl-aliphatic-L-amino acid amidohydrolase
EC numbers: 3.5.1.114 (N-acyl-aromatic-L-amino acid amidohydrolase); 3.5.1.14 (N-acyl-aliphatic-L-amino acid amidohydrolase)
Source identifiers: MetaCyc RXN-13684
MetaNetX MNXR150870
